MNXR135122: 5beta-Androstane-3,17-dione:(acceptor) delta4-oxidoreductase

Reaction: AH2 + androst-4-ene-3,17-dione = A + 5beta-androstane-3,17-dione
Not balanced or not checked.
Compounds:
- AH2 (MNXM1102421; seedM:cpd11610)
- androst-4-ene-3,17-dione (MNXM730402; chebi:16422), C19H26O2, charge 0, SMILES C[C@]12CCC(=O)C=C1CC[C@@H]1[C@@H]2CC[C@]2(C)C(=O)CC[C@@H]12
- A (MNXM35; chebi:13193), H4*, charge 0, SMILES [H][*]([H])([H])[H]
- 5beta-androstane-3,17-dione (MNXM727351; chebi:16985), C19H28O2, charge 0, SMILES C[C@]12CCC(=O)C[C@H]1CC[C@@H]1[C@@H]2CC[C@]2(C)C(=O)CC[C@@H]12
EC numbers: 1.3.99.6 (3-oxo-5beta-steroid 4-dehydrogenase)

The same reaction in each source database:
- ModelSEED rxn06054 (5beta-Androstane-3,17-dione:(acceptor) delta4-oxidoreductase): 5beta-Androstane-3,17-dione + A = Androstenedione + AH2
